A lipid-related gene of Arabidopsis thaliana (LIPID MAPS Proteome Database).

EC Number: 3.1.4.46
Biophysicochemical Properties: Kinetic parameters: Vmax=13.1 umol/min/mg enzyme toward glycerolphosphoglycerol {ECO:0000269 PubMed:21323773}; Vmax=12.4 umol/min/mg enzyme toward glycerophosphocholine {ECO:0000269 PubMed:21323773}; Vmax=10.1 umol/min/mg enzyme toward glycerophosphoethanolamine {ECO:0000269 PubMed:21323773};
Catalytic Activity: A glycerophosphodiester + H(2)O = an alcohol + sn-glycerol 3-phosphate. {ECO:0000269 PubMed:21323773}.
Cofactor: Name=Mg(2+); Xref=ChEBI:CHEBI:18420; Evidence={ECO:0000269 PubMed:21323773};
Disruption Phenotype: No visible phenotype under normal growth conditions, but mutant plants show reduced glycerophosphodiester phosphodiesterase activity under phosphate starvation. {ECO:0000269 PubMed:21323773}.
Function: Hydrolyzes glycerolphosphoglycerol, glycerophosphocholine and glycerophosphoethanolamine in vitro. May be involved in release of inorganic phosphate (Pi) from phospholipids during Pi starvation. {ECO:0000269 PubMed:21323773}.
Induction: By senescence (PubMed:8883383) and phosphate starvation (PubMed:21323773). {ECO:0000269 PubMed:21323773, ECO:0000269 PubMed:8883383}.
Similarity: Belongs to the glycerophosphoryl diester phosphodiesterase family. {ECO:0000305}.
Similarity: Contains 1 GP-PDE domain. {ECO:0000255}.
Subcellular Location: Plastid, chloroplast {ECO:0000269 PubMed:21323773}.
Tissue Specificity: Expressed in roots, shoots, rosette leaves, stems, flowers and siliques. {ECO:0000269 PubMed:21323773}.
BioCyc pathways: glycerol and glycerophosphodiester degradation
Reactome pathways: Glycerophospholipid biosynthesis; Hydrolysis of LPC; Hydrolysis of LPE
GO function: glycerophosphodiester phosphodiesterase activity (IDA)
GO process: cellular phosphate ion homeostasis (IMP); lipid metabolic process (IEA)
GO component: plastid (IDA)
Domains: PLC-like phosphodiesterase, TIM beta/alpha-barrel domain

Name of this entry: SRG3, glycerophosphodiester phosphodiesterase 1 (Arabidopsis thaliana).